Pathway: polypeptide chain elongation
Organism: Streptococcus pneumoniae (strain Hungary19A-6)

Class: Protein biosynthesis

Member: Elongation factor P, gene efp (SPH_0541), UniProt B1I9M6
  Location: Cytoplasm
  Function: Involved in peptide bond synthesis. Stimulates efficient translation and peptide-bond synthesis on native or reconstituted 70S ribosomes in vitro. Probably functions indirectly by altering the affinity of the ribosome for aminoacyl-tRNA, thus increasing their reactivity as acceptors for peptidyl transferase.
  Evidence for the pathway: by sequence model
